# uncharacterized protein
KEGG ortholog K07135
